EC 3.1.3.23, sugar-phosphatase (SABIO-RK enzyme)
Other names: sugar-phosphate phosphohydrolase
Class: Hydrolases > Acting on ester bonds > Phosphoric monoester hydrolases

Reactions measured:
- H2O + Sugar phosphate <-> Phosphate + Sugar
- H2O + 2-Deoxy-D-glucose 6-phosphate <-> Phosphate + 2-Deoxy-D-glucose
- H2O + 4-Nitrophenyl phosphate <-> Phosphate + p-Nitrophenol
- H2O + Glucose 6-phosphate <-> Phosphate + Glucose
- H2O + Mannitol 1-phosphate <-> Phosphate + Mannitol
- H2O + Glucose 1-phosphate <-> Phosphate + Glucose
- H2O + Fructose 1,6-bisphosphate <-> Unknown + Phosphate
- H2O + Mannose 6-phosphate <-> Phosphate + D-Mannose
- H2O + Fructose 6-phosphate <-> Phosphate + Fructose
- H2O + Galactose 1-phosphate <-> Phosphate + Galactose
- H2O + beta-D-Thiogalactopyranoside 6-phosphate <-> Phosphate + beta-D-Thiogalactopyranoside
- H2O + 2-Deoxyglucose 6-phosphate <-> Phosphate + 2-Deoxyglucose
- H2O + Fructose 1-phosphate <-> Phosphate + Fructose
- H2O + 2,3-Bisphosphoglycerate <-> Unknown + Phosphate